MNXR205991: reaction in the MetaNetX namespace

Reaction: R total 2 position + glycerol = monoacylglycerol 2 + H2O
Not balanced or not checked.

The same reaction in each source database:
- VMH LPS3: Water + monoacylglycerol 2 => h + R total 2 position + Glycerol
- VMH LPS3e: Water + monoacylglycerol 2 => h + R total 2 position + Glycerol
